MicroRNA-Mediated Mechanism of Vitamin D Regulation of Innate Immune Response
MicroRNA-Mediated Mechanism of Vitamin D Regulation of Innate Immune Response. Yan Chun Li, et al. J Steroid Biochem Mol Biol. ;144PA:81-86. PMC3976893

Roles of SOCS in feedback regulation of innate immunity. (A) Cytokines bind to membrane receptors and transduce signals through activation of JAK/STAT. SOCS protein is up-regulated by this pathway, and in turn feedback blocks cytokine signaling by targeting the JAK/STAT pathway. (B) SOCS1 inhibits LPS-activated Toll-like receptor signaling pathway by directly blocking IRAK1 and IRAK4.

Possible Homo sapiens genes, matched automatically to the figure's text: TYK2, STAT2, JAK1, JAK3, STAT1, CISH, STAT6, STAT4, JAK2, STAT5B, STAT5A, STAT3
